Fur regulon
Helicobacter pylori 26695, CollecTF

Regulator gene: Q1CU85

Targets (2):
Operon HP0389 to HP0388
  - HP0389: site AAGAAAAGATTTACCAAAAAGTATTAAAAAATGATTACAATAA at NC_000915.1:399099-399141, EMSA, RNAse protection, Visual sequence inspection, PMID 19399190
  - HP0388
